ModelSEED model template for archaea, version 6. Each reaction is followed by the functional roles that bring it into a model.

O2 + H2O2 => 2 H+ + 2 O2- (rxn00206; conditional)
  requires: Manganese superoxide dismutase (EC 1.15.1.1) OR Superoxide dismutase [Fe] (EC 1.15.1.1) OR Superoxide dismutase [Cu-Zn] precursor (EC 1.15.1.1) OR Superoxide dismutase [Mn] (EC 1.15.1.1) OR Superoxide dismutase [Cu-Zn] (EC 1.15.1.1) OR superoxide dismutase [Fe-Zn] (EC 1.15.1.1) OR Superoxide dismutase [Mn/Fe] (EC 1.15.1.1)

The pathway above is Dormancy and Sporulation.